microRNA: hsa-miR-4646-5p
Species: Homo sapiens
Database: miRTarBase
Content: experimentally tested microRNA to target interactions; genes are those of the organism named

Repressed targets with strong evidence (3):
- ABHD16A (abhydrolase domain containing 16A, phospholipase): Immunohistochemistry (IHC), Immunoprecipitaion (IP), Luciferase reporter assay, qRT-PCR, Western blotting; PMID 33875796
- GPR34 (G protein-coupled receptor 34): Immunohistochemistry (IHC), Immunoprecipitaion (IP), Luciferase reporter assay, qRT-PCR, Western blotting; PMID 33875796
- HIF1A (hypoxia inducible factor 1 subunit alpha): Immunohistochemistry (IHC), Immunoprecipitaion (IP), Luciferase reporter assay, qRT-PCR, Western blotting; PMID 33875796

Weak evidence from HITS-CLIP, PMID 19536157 (19):
- STAC (SH3 and cysteine rich domain)
- AJAP1 (adherens junctions associated protein 1)
- TRIM17 (tripartite motif containing 17)
- F9 (coagulation factor IX)
- RAB21 (RAB21, member RAS oncogene family)
- ZNF460 (zinc finger protein 460)
- PARVB (parvin beta)
- XKR7 (XK related 7)
- KCNK1 (potassium two pore domain channel subfamily K member 1)
- NCAPG2 (non-SMC condensin II complex subunit G2)
- PHKG2 (phosphorylase kinase catalytic subunit gamma 2)
- ZNF85 (zinc finger protein 85)
- PLXNA2 (plexin A2)
- DERL2 (derlin 2)
- CHST4 (carbohydrate sulfotransferase 4)
- NUP98 (nucleoporin 98 and 96 precursor)
- TMBIM4 (transmembrane BAX inhibitor motif containing 4)
- TMEM120B (transmembrane protein 120B)
- CBX5 (chromobox 5)

Weak evidence from HITS-CLIP, PMID 22927820 (1):
SEPTIN6

Weak evidence from HITS-CLIP, PMID 23313552 (5):
ATP6AP1, EPG5, GLUL, MOB3A, TGFBR1

Weak evidence from HITS-CLIP, PMID 23706177 (1):
- TAF1D (TATA-box binding protein associated factor, RNA polymerase I subunit D)

Weak evidence from HITS-CLIP, PMID 23824327 (26):
- POPDC1 (popeye domain cAMP effector 1)
- APOLD1 (apolipoprotein L domain containing 1)
- TIAL1 (TIA1 cytotoxic granule associated RNA binding protein like 1)
- SHROOM3 (shroom family member 3)
- NEGR1 (neuronal growth regulator 1)
- PEX26 (peroxisomal biogenesis factor 26)
- ATCAY (ATCAY kinesin light chain interacting caytaxin)
- TREM1 (triggering receptor expressed on myeloid cells 1)
- ZBTB12 (zinc finger and BTB domain containing 12)
- MOCS3 (molybdenum cofactor synthesis 3)
- MTHFD2 (methylenetetrahydrofolate dehydrogenase (NADP+ dependent) 2, methenyltetrahydrofolate cyclohydrolase)
- ZNF689 (zinc finger protein 689)
- RGS6 (regulator of G protein signaling 6)
- COL9A2 (collagen type IX alpha 2 chain)
- GRWD1 (glutamate rich WD repeat containing 1)
- SIRAL2 (SIR2 antiphage like 2)
- HOOK3 (hook microtubule tethering protein 3)
- A4GALT (alpha 1,4-galactosyltransferase (P1PK blood group))
- RNF152 (ring finger protein 152)
- ZNF878 (zinc finger protein 878)
- ULBP3 (UL16 binding protein 3)
- TRPC4AP (transient receptor potential cation channel subfamily C member 4 associated protein)
- MACF1 (microtubule actin crosslinking factor 1)
- PSMB2 (proteasome 20S subunit beta 2)
- METTL1 (methyltransferase 1, tRNA methylguanosine)
- ACAP2 (ArfGAP with coiled-coil, ankyrin repeat and PH domains 2)

Weak evidence from HITS-CLIP, PMID 27418678 (5):
- ASB3 (ankyrin repeat and SOCS box containing 3)
- CASTOR2 (cytosolic arginine sensor for mTORC1 subunit 2)
- GPR75-ASB3 (GPR75-ASB3 readthrough)
- MATCAP1 (microtubule associated tyrosine carboxypeptidase 1)
- ZNF730 (zinc finger protein 730)

Weak evidence from PAR-CLIP, PMID 20371350 (4):
- LRRC8B (leucine rich repeat containing 8 VRAC subunit B)
- VDAC2 (voltage dependent anion channel 2)
- YKT6 (YKT6 vesicular SNARE protein)
- ZNF746 (zinc finger protein 746)

Weak evidence from PAR-CLIP, PMID 21572407 (2):
- KIF3B (kinesin family member 3B)
- TRIM4 (tripartite motif containing 4)

Weak evidence from PAR-CLIP, PMID 22012620 (2):
CALHM5, NXT2

Weak evidence from PAR-CLIP, PMID 22100165 (9):
- CLPX (caseinolytic mitochondrial matrix peptidase chaperone subunit X)
- PDE6D (phosphodiesterase 6D)
- FGD4 (FYVE, RhoGEF and PH domain containing 4)
- EXT1 (exostosin glycosyltransferase 1)
- PDHA1 (pyruvate dehydrogenase E1 subunit alpha 1)
- HIP1 (huntingtin interacting protein 1)
- TSTD2 (thiosulfate sulfurtransferase like domain containing 2)
- EMX1 (empty spiracles homeobox 1)
- SRGAP2 (SLIT-ROBO Rho GTPase activating protein 2)

Weak evidence from PAR-CLIP, PMID 23446348 (9):
CERT1, EBNA1BP2, GARIN1A, H2AC8, KCTD15, LUZP1, NUP50, UNG, ZNF354B

Weak evidence from PAR-CLIP, PMID 23592263 (24):
- CHAC1 (ChaC glutathione specific gamma-glutamylcyclotransferase 1)
- MIMS1 (mitochondrial inner membrane structural 1)
- LIX1L (limb and CNS expressed 1 like)
- AMOTL2 (angiomotin like 2)
- ZNF212 (zinc finger protein 212)
- PHF5A (PHD finger protein 5A)
- DHX40 (DEAH-box helicase 40)
- HIF3A (hypoxia inducible factor 3 subunit alpha)
- CNNM4 (cyclin and CBS domain divalent metal cation transport mediator 4)
- NFASC (neurofascin)
- TBL1XR1 (TBL1X/Y related 1)
- CDCA3 (cell division cycle associated 3)
- IFNLR1 (interferon lambda receptor 1)
- UNC5B (unc-5 netrin receptor B)
- GPRASP3 (G protein-coupled receptor associated sorting protein family member 3)
- MYO1C (myosin IC)
- AP3M2 (adaptor related protein complex 3 subunit mu 2)
- PIK3C2B (phosphatidylinositol-4-phosphate 3-kinase catalytic subunit type 2 beta)
- CYP1B1 (cytochrome P450 family 1 subfamily B member 1)
- E2F2 (E2F transcription factor 2)
- ZBTB38 (zinc finger and BTB domain containing 38)
- CCND1 (cyclin D1)
- GTPBP2 (GTP binding protein 2)
- FBXL18 (F-box and leucine rich repeat protein 18)

Weak evidence from PAR-CLIP, PMID 23708386 (2):
- CNGA2 (cyclic nucleotide gated channel subunit alpha 2)
- VPS26C (VPS26 endosomal protein sorting factor C)

Weak evidence from PAR-CLIP, PMID 24398324 (1):
KRAS

Weak evidence from PAR-CLIP, PMID 26701625 (17):
- RPS6KA4 (ribosomal protein S6 kinase A4)
- MAZ (MYC associated zinc finger protein)
- CHD3 (chromodomain helicase DNA binding protein 3)
- LGALS3BP (galectin 3 binding protein)
- AGO2 (argonaute RISC catalytic component 2)
- LSM2 (LSM2 homolog, U6 small nuclear RNA and mRNA degradation associated)
- PCGF3 (polycomb group ring finger 3)
- POLL (DNA polymerase lambda)
- YY1 (YY1 transcription factor)
- HOXB6 (homeobox B6)
- LILRA2 (leukocyte immunoglobulin like receptor A2)
- RBM20 (RNA binding motif protein 20)
- CTSA (cathepsin A)
- GIPC1 (GIPC PDZ domain containing family member 1)
- SLC25A6 (solute carrier family 25 member 6)
- ILF3 (interleukin enhancer binding factor 3)
- DCBLD2 (discoidin, CUB and LCCL domain containing 2)

Weak evidence from PAR-CLIP, PMID 27292025 (6):
CRCP, BTG2, SMU1, FHL2, MYOM2, SDHAF1
